EC 2.1.1.234: dTDP-3-amino-3,4,6-trideoxy-alpha-D-glucopyranose N,N-dimethyltransferase (BRENDA)
Reaction: 2 S-adenosyl-L-methionine + dTDP-3-amino-3,4,6-trideoxy-alpha-D-glucopyranose = 2 S-adenosyl-L-homocysteine + dTDP-3-dimethylamino-3,4,6-trideoxy-alpha-D-glucopyranose
Class: Transferases > Transferring one-carbon groups > Methyltransferases
Synonyms: DesVI
BRENDA pathways: macrolide antibiotic biosynthesis
KEGG pathways: Biosynthesis of secondary metabolites; Polyketide sugar unit biosynthesis
MetaCyc pathways: dTDP-D-desosamine biosynthesis

Protein:
- desVI (Q9ZGH6); Streptomyces venezuelae [Chang 2000, Chen 2002, Burgie 2008]

Natural substrates and products:
- 2 S-adenosyl-L-methionine + dTDP-3-amino-4,6-dideoxy-alpha-D-glucopyranose -> 2 S-adenosyl-L-homocysteine + dTDP-3-dimethylamino-4,6-dideoxy-alpha-D-glucopyranose (the enzyme is involved in the biosynthesis of desosamine); Streptomyces venezuelae [Chen 2002]
- 2 S-adenosyl-L-methionine + TDP-3-amino-4,6-dideoxy-alpha-D-glucopyranose -> 2 S-adenosyl-L-homocysteine + dTDP-3-dimethylamino-4,6-dideoxy-alpha-D-glucopyranose (the enzyme is involved in the biosynthesis of desosamine); Streptomyces venezuelae [Chang 2000]
- 2 S-adenosyl-L-methionine + TDP-3-amino-4,6-dideoxy-alpha-D-glucopyranose -> 2 S-adenosyl-L-homocysteine + dTDP-3-dimethylamino-4,6-dideoxy-alpha-D-glucopyranose (the enzyme is involved in the biosynthesis of desosamine, an unusual sugar found on the macrolide antibiotic erythromycin, and it has been shown to play a critical role in the biological activity of the drug); Streptomyces venezuelae [Burgie 2008]

Substrates and products:
- 2 S-adenosyl-L-methionine + dTDP-3-amino-3,6-dideoxy-alpha-D-glucopyranose -> 2 S-adenosyl-L-homocysteine + dTDP-3-dimethylamino-3,6-dideoxy-alpha-D-glucopyranose (the kcat/KM for dTDP-3-amino-3,6-dideoxy-alpha-D-glucopyranose is about 20fold lower than kcat/Km for the natural substrated TDP-3-amino-4,6-dideoxy-alpha-D-glucopyranose); Streptomyces venezuelae [Chen 2002]
- 2 S-adenosyl-L-methionine + TDP-3-amino-4,6-dideoxy-alpha-D-glucopyranose -> 2 S-adenosyl-L-homocysteine + dTDP-3-dimethylamino-4,6-dideoxy-alpha-D-glucopyranose; Streptomyces venezuelae [Chang 2000, Burgie 2008]
- 2 S-adenosyl-L-methionine + TDP-3-amino-4,6-dideoxy-alpha-D-glucopyranose -> 2 S-adenosyl-L-homocysteine + dTDP-3-dimethylamino-4,6-dideoxy-alpha-D-glucopyranose (i.e. TDP-alpha-D-desosamine. When the reaction is quenched at an earlier time, the monomethylated species can also be detected); Streptomyces venezuelae [Chen 2002]

Cofactors:
- S-adenosyl-L-methionine; Streptomyces venezuelae [Chen 2002]

KM:
- 0.2766 mM for dTDP-3-amino-3,6-dideoxy-alpha-D-glucopyranose (pH 7.5, 24°C, cosubstrate: 3.0 mM S-adenosyl-L-methionine); Streptomyces venezuelae [Chen 2002]
- 0.3074 mM for dTDP-3-amino-3,4,6-trideoxy-alpha-D-glucose (pH 7.5, 24°C, cosubstrate: 3.0 mM S-adenosyl-L-methionine); Streptomyces venezuelae [Chen 2002]

kcat:
- 0.07 s-1 for dTDP-3-amino-3,6-dideoxy-alpha-D-glucopyranose (pH 7.5, 24°C, cosubstrate: 3.0 mM S-adenosyl-L-methionine); Streptomyces venezuelae [Chen 2002]
- 1.533 s-1 for dTDP-3-amino-3,4,6-trideoxy-alpha-D-glucose (pH 7.5, 24°C, cosubstrate: 3.0 mM S-adenosyl-L-methionine); Streptomyces venezuelae [Chen 2002]

kcat/KM:
- 0.25 mM-1 s-1 for dTDP-3-amino-3,6-dideoxy-alpha-D-glucopyranose (pH 7.5, 24°C, cosubstrate: 3.0 mM S-adenosyl-L-methionine); Streptomyces venezuelae [Chen 2002]
- 5 mM-1 s-1 for dTDP-3-amino-3,4,6-trideoxy-alpha-D-glucose (pH 7.5, 24°C, cosubstrate: 3.0 mM S-adenosyl-L-methionine); Streptomyces venezuelae [Chen 2002]

Function:
- physiological function (the enzyme catalyzes the N,N-dimethylation step in the biosynthesis of desosamine); Streptomyces venezuelae [Chen 2002]

Subunits:
- dimer (2 * 28100); Streptomyces venezuelae [Chang 2000]
- dimer (each subunit of the DesVI dimer contains a seven-stranded mixed beta-sheet flanked on either side by alpha-helices); Streptomyces venezuelae [Burgie 2008]
- homodimer (2 * 28000, SDS-PAGE); Streptomyces venezuelae [Chen 2002]
- homodimer (2 * 28110, calculated from sequence); Streptomyces venezuelae [Chen 2002]

Molecular weight:
- 28000 Da (2 * 28000, SDS-PAGE); Streptomyces venezuelae [Chen 2002]
- 28100 Da (2 * 28100); Streptomyces venezuelae [Chang 2000]
- 47400 Da (gel filtration); Streptomyces venezuelae [Chen 2002]

pH optimum:
- 7.5 (assay at); Streptomyces venezuelae [Chang 2000, Chen 2002]

Temperature optimum:
- 24 °C (assay at); Streptomyces venezuelae [Chen 2002]
- 27 °C (assay at); Streptomyces venezuelae [Chang 2000]

Stability:
- inclusion of 0.1 mM S-adenosyl-L-methionine, 0.1 mM dithiothreitol, and 10% glycerol in in buffers is crucial to prevent TylM1 from precipitating during the purification; Streptomyces venezuelae [Chen 2002]

Crystal structure:
- hanging drop method of vapor diffusion method, X-ray crystal structure determined to 2.0 A resolution of DesVI complexed with S-adenosylmethionine and the substrate analogue UDP-benzene; Streptomyces venezuelae [Burgie 2008]

Cloning:
- expression in Escherichia coli; Streptomyces venezuelae [Chang 2000, Chen 2002, Burgie 2008]

Purification:
- enzyme tagged with His6 at the N-terminus; Streptomyces venezuelae [Chang 2000]

Names used:
- DesVI; Streptomyces venezuelae [Chang 2000, Chen 2002, Burgie 2008]

References:
[Chang 2000] Chang, C.w.; Zhao, L.; Yamase, H., Liu, H.w. DesVI: A new member of the sugar N,N-dimethyltransferase family involved in the biosynthesis of desosamine (2000), Angew. Chem. Int. Ed. Engl., 39, 2160-2163.
[Chen 2002] Chen, H.; Yamase, H.; Murakami, K.; Chang, C.W.; Zhao, L.; Zhao, Z.; Liu, H.W. Expression, purification, and characterization of two N,N-dimethyltransferases, tylM1 and desVI, involved in the biosynthesis of mycaminose and desosamine (2002), Biochemistry, 41, 9165-9183.
[Burgie 2008] Burgie, E.S.; Holden, H.M. Three-dimensional structure of DesVI from Streptomyces venezuelae: a sugar N,N-dimethyltransferase required for dTDP-desosamine biosynthesis (2008), Biochemistry, 47, 3982-3988.